Bensulfuron methyl: biotransformation pathway (enviPath, EAWAG-SOIL)

Degradation of [14C]bensulfuron methyl was rapid; besides 14CO2, IN-R9419, IN-J0290, and IN-D1R84 were the only degradation products found at levels greater than 10% of the applied radioactivity. Degradates present between 5-10% AR were IN-N5297 and IN-F7880. IN-B6895 was identified as a minor degradate less than 2%. The formation of 14CO2, which accompanied the disappearance of bensulfuron methyl, IN-R9419, and the formation (and decline) of the other degradates was indicative that soil microbes played a significant part in the ultimate mineralisation of bensulfuron methyl. In other soil degradation studies, no 14CO2 was observed to form from [14C]bensulfuron methyl if soils were sterilised prior to treatment (Friedman, 1984; Yordy, 1987). The results obtained in this study indicate that bensulfuron methyl should readily degrade in a microbially viable soil, with eventual mineralisation to CO2.